Text mining of the figure suggests these Homo sapiens genes: MAPK3, MAPK1, ELK1, KCNH4, KCNH8, NFKB1, AKT1, AKT2, AKT3, MAPK8, MAPK9, HSP90AA1, HSP90AA2P, HSP90AB1, BCL2

Caption: Schema flowchart illustrating the role of HSP90α in the mechanisms of cellular survival. HSP90α induction in response to environmental pollutant-mediated oxidative stress promotes the activation of its client proteins such as STATs of the JAK/STAT pathway, ERK1/2 of the Ras/Raf/MAPK pathway, and Akt of the PI3K pathway. STATs upon activation during HSP90α induction favor survival after translocation to the nucleus. ERK1/2 and Akt activations under similar conditions promote cellular survival via their downstream effectors like Elk-1 activations and Bcl-2 upregulation, respectively. Activation of NF-κB by both the survival kinases also provides anti-apoptotic effect facilitating cellular survival. HSP90α-mediated Akt activation at the same time also acts to downregulate ASK1 allowing inhibition of ASK1-mediated JNK1/2 apoptotic signaling. Thus, HSP90α by modulating a series of signaling cascades protects against apoptosis and promotes hepatocyte survival
Paper: Heat-shock protein 90 alpha (HSP90α) modulates signaling pathways towards tolerance of oxidative stress and enhanced survival of hepatocytes of Mugil cephalus. Ekambaram Padmini, et al. Cell Stress Chaperones. 2011 Jul;16(4):411-425. PMC3118822, F5
Pathway figure: Schema flowchart illustrating the role of HSP90A in the mechanisms of cellular survival
